Organism: Mycobacterium tuberculosis H37Rv
Source: CoryneRegNet 7

Activated targets (12):
- Rv0272c, hypothetical protein: site CTACAGTAAGGAGGACAGCT, experimental (Minch et al. 2015), PMID 25581030
- Rv0293c, hypothetical protein: site AGCGATGAGAGCTG, experimental (Minch et al. 2015), PMID 25581030
Operon starting at Rv1023
  - trcS (Rv1032c), two component sensor histidine kinase TrcS: site GTACCGCAGAC, experimental (Minch et al. 2015), PMID 25581030
Operon starting at Rv1180
  - papA3 (Rv1182), acyltransferase papA3: experimental (Minch et al. 2015), PMID 25581030
  - pks4 (Rv1181), polyketide beta-ketoacyl synthase: experimental (Minch et al. 2015), PMID 25581030
  - mmpL10 (Rv1183), transmembrane transport protein MmpL10: experimental (Minch et al. 2015), PMID 25581030
- Rv1414, hypothetical protein: site GTTGCCGCCACCGTAGT, experimental (Minch et al. 2015), PMID 25581030
Operon starting at Rv1705c
  - PPE23 (Rv1706c), PPE family protein PPE23: site GCCAACAGTAACGATTA, experimental (Minch et al. 2015), PMID 25581030
- Rv3162c, integral membrane protein: site CGGAAACCGTTGTCGT, experimental (Minch et al. 2015), PMID 25581030
Operon starting at Rv3540c
  - fadE29 (Rv3543c), acyl-CoA dehydrogenase FadE29: experimental (Minch et al. 2015), PMID 25581030
Operon starting at Rv3567c
  - hsaA (Rv3570c), flavin-dependent monooxygenase oxygenase subunit HsaA: experimental (Minch et al. 2015), PMID 25581030
- pks2 (Rv3825c), phthioceranic/hydroxyphthioceranic acid synthase: site TCGTGGCTACCGT, experimental (Minch et al. 2015), PMID 25581030

Repressed targets (53):
- ctpI (Rv0107c), cation-transporter ATPase I: site CGATCACCGATGTCAA, experimental (Minch et al. 2015), PMID 25581030
- Rv0183, lysophospholipase: experimental (Minch et al. 2015), PMID 25581030
- Rv0455c, hypothetical protein: site GTGGTTACCGTAGCA, experimental (Minch et al. 2015), PMID 25581030
- hemA (Rv0509), glutamyl-tRNA reductase: site CCGCAGTGGTTATCG, experimental (Minch et al. 2015), PMID 25581030
- Rv0537c, integral membrane protein: site CGCACCGATGAGCAG, experimental (Minch et al. 2015), PMID 25581030
- purB (Rv0777), adenylosuccinate lyase PurB: site CCAACCGCACCGGCCAGCG, experimental (Minch et al. 2015), PMID 25581030
- Rv0810c, hypothetical protein: site CGTTCATCGGTGTCAAC, experimental (Minch et al. 2015), PMID 25581030
- Rv0998, acetyltransferase Pat: experimental (Minch et al. 2015), PMID 25581030
- metB (Rv1079), cystathionine gamma-synthase: experimental (Minch et al. 2015), PMID 25581030
Operon starting at Rv1106c
  - xseB (Rv1107c), exodeoxyribonuclease VII small subunit: site CGAACGCATCGGTCATC, experimental (Minch et al. 2015), PMID 25581030
- fbiC (Rv1173), FO synthase: site GCGCAACAGTAGCG, experimental (Minch et al. 2015), PMID 25581030
- Rv1205, hypothetical protein: experimental (Minch et al. 2015), PMID 25581030
- folP2 (Rv1207), dihydropteroate synthase: experimental (Minch et al. 2015), PMID 25581030
Operon starting at Rv1207
  - gpgS (Rv1208), glucosyl-3-phosphoglycerate synthase: experimental (Minch et al. 2015), PMID 25581030
- Rv1360, oxidoreductase: site CCGGAAGGTATCGGCCATCATTGCC, experimental (Minch et al. 2015), PMID 25581030
- nlhH (Rv1399c), carboxylesterase NlhH: site TCACCGGAAAGGTATCGAGCAGCATCTT, experimental (Minch et al. 2015), PMID 25581030
- Rv1401, membrane protein: site CGACGGCAGCGAT, experimental (Minch et al. 2015), PMID 25581030
- ansA (Rv1538c), L-aparaginase: site TTGTCGACCGCAACGAT and TTGTCGACCGCAACGAT and TTGTCGACCGCAACGAT, experimental (Minch et al. 2015), PMID 25581030
- Rv0431, tuberculin-like peptide: site AGCCCACTGTAACCAGCACCG and AGCCCACTGTAACCAGCACCG, experimental (Minch et al. 2015), PMID 25581030
- menB (Rv0548c), 1,4-dihydroxy-2-naphthoyl-CoA synthase: experimental (Minch et al. 2015), PMID 25581030
- Rv1567c, membrane protein: site TACCGTAGCGAT, experimental (Minch et al. 2015), PMID 25581030
- Rv1637c, hypothetical protein: site CGTACCGACAACCA, experimental (Minch et al. 2015), PMID 25581030
- uvrA (Rv1638), excinuclease ABC subunit UvrA: site CGTACCGACAACCA, experimental (Minch et al. 2015), PMID 25581030
- Rv1691, hypothetical protein: site TAGGCATCAGCGGCGCAAT, experimental (Minch et al. 2015), PMID 25581030
Operon starting at Rv1848
  - Rv1856c, oxidoreductase: experimental (Minch et al. 2015), PMID 25581030
  - modA (Rv1857), molybdate ABC transporter substrate-binding lipoprotein ModA: experimental (Minch et al. 2015), PMID 25581030
- Rv1919c, hypothetical protein: experimental (Minch et al. 2015), PMID 25581030
- cobN (Rv2062c), cobalamin biosynthesis protein CobN: site TGTTGCCGACGGCAGC, experimental (Minch et al. 2015), PMID 25581030
Operon starting at Rv2064
  - blaC (Rv2068c), beta-lactamase: site TGTTGCCGACGGCAGC, experimental (Minch et al. 2015), PMID 25581030
- ephD (Rv2214c), oxidoreductase EphD: site TCGCCCAAACCGTAGCAAGGA, experimental (Minch et al. 2015), PMID 25581030
- glnA2 (Rv2222c), glutamine synthetase: site CACTACAGCAACGACCA, experimental (Minch et al. 2015), PMID 25581030
Operon starting at Rv2228c
  - ptkA (Rv2232), protein tyrosine kinase transcriptional regulator PtkA: site GCCGCGACCGTATCGA, experimental (Minch et al. 2015), PMID 25581030
- cysK1 (Rv2334), O-acetylserine sulfhydrylase: experimental (Minch et al. 2015), PMID 25581030
Operon starting at Rv2566
  - Rv2567, hypothetical protein: experimental (Minch et al. 2015), PMID 25581030
- Rv2576c, membrane protein: site TCGGTAACGCATCCGGTAGCGTTTTA and TCGGTAACGCATCCGGTAGCGTTTTA, experimental (Minch et al. 2015), PMID 25581030
- dhaA (Rv2579), haloalkane dehalogenase: site CGGTAGCGGCCAGCGTTG, experimental (Minch et al. 2015), PMID 25581030
- sthA (Rv2713), pyridine nucleotide transhydrogenase: experimental (Minch et al. 2015), PMID 25581030
- pgsA3 (Rv2746c), CDP-diacylglycerol--glycerol-3-phosphate 3-phosphatidyltransferase: experimental (Minch et al. 2015), PMID 25581030
- argA (Rv2747), L-glutamate alpha-N-acetyltranferase: site CGCATCGATGAGCA, experimental (Minch et al. 2015), PMID 25581030
- Rv2778c, hypothetical protein: experimental (Minch et al. 2015), PMID 25581030
- Rv2798c, hypothetical protein: site CGCTGACGGCAGCG, experimental (Minch et al. 2015), PMID 25581030
- efpA (Rv2846c), MFS-type transporter EfpA: site TAACCGCAGCGATAA, experimental (Minch et al. 2015), PMID 25581030
- fecB (Rv3044), FeIII-dicitrate-binding periplasmic lipoprotein: site CCGTGATCGCAGCGTCCAG, experimental (Minch et al. 2015), PMID 25581030
Operon starting at Rv3384c
  - vapB46 (Rv3385c), antitoxin VapB46: experimental (Minch et al. 2015), PMID 25581030
Operon starting at Rv3407
  - vapC47 (Rv3408), ribonuclease VapC47: site TGCACCGATCATCAC, experimental (Minch et al. 2015), PMID 25581030
Operon starting at Rv3442c
  - rplM (Rv3443c), 50S ribosomal protein L13: experimental (Minch et al. 2015), PMID 25581030
Operon starting at Rv3489
  - otsA (Rv3490), trehalose-phosphate synthase: site GTCTTCCCGACGGCAGC, experimental (Minch et al. 2015), PMID 25581030
- kshA (Rv3526), 3-ketosteroid-9-alpha-monooxygenase oxygenase subunit: experimental (Minch et al. 2015), PMID 25581030
Operon starting at Rv3599c
  - Rv3603c, hypothetical protein: site GGTACCGGTGAG, experimental (Minch et al. 2015), PMID 25581030
- Rv3661, hypothetical protein: site GATCGGTCAGCATCGCC, experimental (Minch et al. 2015), PMID 25581030
- ponA2 (Rv3682), bifunctional penicillin-insensitive transglycosylase/penicillin-sensitive transpeptidase: experimental (Minch et al. 2015), PMID 25581030
- Rv3753c, hypothetical protein: experimental (Minch et al. 2015), PMID 25581030
Operon starting at Rv3813c
  - Rv3816c, acyltransferase: experimental (Minch et al. 2015), PMID 25581030

Regulon: Rv1353c regulon
Regulator gene: HTH-type transcriptional regulator
